VTC1 (SGD:S000000874)
GO-CAM causal activity model. Organism: Saccharomyces cerevisiae S288C.

Annotated activities:
- VTC1 has mRNA binding [direct assay: PMID 20844764]
- VTC1 acts in microautophagy [mutant phenotype: PMID 17079729]
- VTC1 acts in vacuolar transport [direct assay: PMID 17079729]
- VTC1 acts in polyphosphate biosynthetic process [mutant phenotype: PMID 27252384]
- VTC1 acts in polyphosphate metabolic process [mutant phenotype: PMID 19390046]
- VTC1 acts in vacuole fusion, non-autophagic [mutant phenotype: PMID 27252384]
Other statements:
- VTC1 (located in endoplasmic reticulum) [direct assay: PMID 17079729]
- VTC1 (located in fungal-type vacuole membrane) [high throughput direct assay: PMID 26928762]
- VTC1 (located in nuclear membrane) [direct assay: PMID 27831485]
- VTC1 (located in vacuolar membrane) [direct assay: PMID 12584253]
- VTC1 (part of vacuolar transporter chaperone complex) [physical interaction: PMID 11823419]